A lipid-related gene of Danio rerio (LIPID MAPS Proteome Database).

Catalytic Activity: A very-long-chain acyl-CoA + malonyl-CoA = CoA + a very-long-chain 3-oxoacyl-CoA + CO(2).
Similarity: Belongs to the ELO family.
GO function: transferase activity (IEA)
GO process: fatty acid biosynthetic process (IEA)
GO component: integral component of membrane (IEA)
Domains: ELO family

The entry described above is elovl7b, ELOVL fatty acid elongase 7b (Danio rerio).